hsa-miR-153-3p
Homo sapiens, miRTarBase

Content: experimentally tested microRNA to target interactions; genes are those of the organism named

Repressed targets with strong evidence (19):
- IDO1 (indoleamine 2,3-dioxygenase 1): Luciferase reporter assay; PMID 27340781
- PRDX2 (peroxiredoxin 2): 2-D Gel Electrophoresis (2DGE), qRT-PCR, Western blot; PMID 26633009
- PTEN (phosphatase and tensin homolog): Luciferase reporter assay, qRT-PCR, Western blot; PMID 23060044
- SNAI1 (snail family transcriptional repressor 1): Luciferase reporter assay, qRT-PCR, Western blot; Immunohistochemistry, qRT-PCR, Western blot; Luciferase reporter assay, qRT-PCR, Western blot (site 5'ACGAGGUGUGACUAACUAUGCAA3'); Luciferase reporter assay, qRT-PCR, Western blot (site ACGAGGUGUGACUAACUAUGCAA, ACGUGGUGUGACUAACGAGGAAA); PMID 23188671, 25678802, 26232914, 28400282
- BMPR2 (bone morphogenetic protein receptor type 2): qRT-PCR, Western blot; PMID 26151470
- MCL1 (MCL1 apoptosis regulator, BCL2 family member): Luciferase reporter assay, Western blot, Reporter assay;Other (site TCTTTCACTTCATTATATGCAAGT, TCTTTCACTTCATTATAACCAAGT); Luciferase reporter assay, Western blot (site gaaCAAAUCUGAUAACUAUGCAg); PMID 19676043, 20829195
- HMGB1 (high mobility group box 1): 2-D Gel Electrophoresis (2DGE), qRT-PCR, Western blot; PMID 26633009
- KLF5 (KLF transcription factor 5): Luciferase reporter assay, qRT-PCR, Western blot; PMID 27284339
- HECTD3 (HECT domain E3 ubiquitin protein ligase 3): Luciferase reporter assay, qRT-PCR, Western blot; PMID 27508098
- NFE2L2 (NFE2 like bZIP transcription factor 2): Luciferase reporter assay (site acuuuauaaguaauucuaugcaaaa); Immunofluorescence, Luciferase reporter assay, qRT-PCR, Western blot (site ACUUUAUAAGUAAUUCUAUGCAA, ACUUUAUAAGUAAUUCUAAAGAA); PMID 23236440, 26116522
- BCL2 (BCL2 apoptosis regulator): Luciferase reporter assay, Western blot, Reporter assay (site CCTGCCCCAAACAAATATGCAAAA, CCTGCCCCAAACAAATAACCAAAA); Luciferase reporter assay (site CCUGCCCCAAACAAAUAUGCAAA); PMID 19676043, 37232358
- KTN1-AS1 (KTN1 antisense RNA 1): Luciferase reporter assay, Western blotting, RNA-seq, Immunofluorescence, qRT-PCR, In situ hybridization; PMID 32267161
- IGF1R (insulin like growth factor 1 receptor): Luciferase reporter assay, Western blotting, Microarray, Immunohistochemistry (IHC), Immunofluorescence, qRT-PCR, Flow cytometry; PMID 34036380
- SNCA (synuclein alpha): Immunocytochemistry, Luciferase reporter assay, qRT-PCR, Western blot (site AAUAUGUGAGCAUGAAACUAUGCACCUAUAAAUACUAAA); PMID 20106983
- FGD5-AS1 (FGD5 antisense RNA 1): Luciferase reporter assay, qRT-PCR; PMID 32849774
- CITED2 (Cbp/p300 interacting transactivator with ED-rich tail 2): Luciferase reporter assay, qRT-PCR; PMID 32849774
- MTDH (metadherin): Immunohistochemistry, Luciferase reporter assay, qRT-PCR, Western blot; PMID 25794773
- ZEB2 (zinc finger E-box binding homeobox 2): Luciferase reporter assay, qRT-PCR, Western blot; PMID 23188671
- FOXO1 (forkhead box O1): Immunohistochemistry, Northern blot, qRT-PCR, Western blot; PMID 20028871

Weak evidence from HITS-CLIP, PMID 21572407 (1):
- MED28 (mediator complex subunit 28)

Weak evidence from HITS-CLIP, PMID 23313552 (1):
- CERK (ceramide kinase)

Weak evidence from HITS-CLIP, PMID 23824327 (9):
- ABCC12 (ATP binding cassette subfamily C member 12)
- SH3PXD2A (SH3 and PX domains 2A)
- KANK4 (KN motif and ankyrin repeat domains 4)
- BAMBI (BMP and activin membrane bound inhibitor)
- SLC16A9 (solute carrier family 16 member 9)
- P2RY1 (purinergic receptor P2Y1)
- ABLIM1 (actin binding LIM protein 1)
- COX15 (cytochrome c oxidase assembly factor COX15)
- CRIPT (CXXC repeat containing interactor of PDZ3 domain)

Weak evidence from HITS-CLIP, PMID 27418678 (3):
- REEP5 (receptor accessory protein 5)
- MIMS2 (mitochondrial inner membrane structural 2)
- RPS6KA5 (ribosomal protein S6 kinase A5)

Weak evidence from Immunoblot, Luciferase reporter assay, PMID 20668064 (1):
PPM1D

Weak evidence from PAR-CLIP, PMID 20371350 (6):
ARID1A, USP9Y, FEM1C, RPL7L1, ZBTB43, ZCCHC14

Weak evidence from PAR-CLIP, PMID 21572407 (11):
- LAMC1 (laminin subunit gamma 1)
- CBFB (core-binding factor subunit beta)
- SKA2 (spindle and kinetochore associated complex subunit 2)
- MESD (mesoderm development LRP chaperone)
- GDNF (glial cell derived neurotrophic factor)
- ARF1 (ARF GTPase 1)
- MORC3 (MORC family CW-type zinc finger 3)
- USP28 (ubiquitin specific peptidase 28)
- CEP350 (centrosomal protein 350)
- SS18 (SS18 subunit of BAF chromatin remodeling complex)
- MOSMO (modulator of smoothened)

Weak evidence from PAR-CLIP, PMID 22012620 (9):
- GULP1 (GULP PTB domain containing engulfment adaptor 1)
- KMT2B (lysine methyltransferase 2B)
- POLE3 (DNA polymerase epsilon 3, accessory subunit)
- RPS9 (ribosomal protein S9)
- SIX4 (SIX homeobox 4)
- SLAIN2 (SLAIN family member 2)
- SNTB2 (syntrophin beta 2)
- TRUB1 (TruB pseudouridine synthase family member 1)
- UNKL (unk like zinc finger)

Weak evidence from PAR-CLIP, PMID 23446348 (10):
DDIT4 ACVR1B ZNFX1 SATB1 STAR ZNF703 ZNF354B USP6NL GOLGA8J GOLGA8IP

Weak evidence from PAR-CLIP, PMID 23592263 (13):
CDKN1B, TRIP10, RAET1L, FXR1, ULBP2, MKNK2, GOLGA8A, SMIM13, ERGIC2, SEPTIN8, KIAA1191, CTTN, CSNK1A1

Weak evidence from PAR-CLIP, PMID 26701625 (1):
YKT6

Weak evidence from PAR-CLIP, PMID 27292025 (5):
SLC10A3, HCCS, MAGEA3, QTRT2, MAGEA6
